Regulon: FapR regulon
Species: Oceanobacillus iheyensis HTE831
Database: RegPrecise 3
Biological process: Fatty acid biosynthesis
Effector: Malonyl-CoA
Regulator family: FapR
Regulator locus tag: OB1521
Regulog: FapR - Bacillales
Regulator type: Transcription factor
Regulation mode: repressor
Size: 11 genes in 4 operons
Method: comparative genomics reconstruction; positions are relative to the first gene's start codon

Regulated operons:
Operon fabI
  Site: TACCAGGTACTAATAA at -55 (score 4.5)
  fabI (OB0223): Enoyl-[acyl-carrier-protein] reductase [NADH] (EC 1.3.1.9)
Operon fapR-plsX-fabD-fabG-acpA
  Site: CTATTAGTACCAAGTC at -46 (score 4.8)
  fapR (OB1521): Transcriptional regulator of fatty acid biosynthesis
  plsX (OB1522): Fatty acid/phospholipid synthesis protein
  fabD (OB1523): Malonyl CoA-acyl carrier protein transacylase (EC 2.3.1.39)
  fabG (OB1524): 3-oxoacyl-[acyl-carrier protein] reductase (EC 1.1.1.100)
  acpA (OB1525): Acyl carrier protein
Operon fabHA-fabF
  Site: AAATTAGTACCAAGTC at -61 (score 4.9)
  fabHA (OB1204): 3-oxoacyl-[acyl-carrier-protein] synthase, KASIII (EC 2.3.1.41)
  fabF (OB1205): 3-oxoacyl-[acyl-carrier-protein] synthase, KASII (EC 2.3.1.41)
Operon accB-accC-yqhY
  Site: ATATTAGTACCTAATC at -68 (score 4.4)
  accB (OB1886): Biotin carboxyl carrier protein of acetyl-CoA carboxylase
  accC (OB1885): Biotin carboxylase of acetyl-CoA carboxylase (EC 6.3.4.14)
  yqhY (OB1884): Hypothetical protein
